MNXR118032: violacein synthase

Reaction: NAD(P) (MNXM137) + violaceinate (MNXM97621) + H2O (WATER) = NAD(P)H (MNXM162231) + O2 (MNXM735438) + protoviolaceinate (MNXM97338)
Not balanced or not checked.
EC numbers: 1.14.13.224 (violacein synthase)

The same reaction in each source database:
- MetaCyc RXN-13342: protoviolaceinate + dioxygen + NAD(P)H + H+ => violaceinate + NAD(P)+ + H2O
- ModelSEED rxn41885: O2 + H+ + protoviolaceinate + NADH-P-OR-NOP = H2O + violaceinate + NAD-P-OR-NOP
